HLA-DQA1: pathway-derived functional interactions
Reactome functional interaction network. Organism: Homo sapiens.

HLA-DQA1 acts on [catalysis, same complex, shared input] ZAP70.
HLA-DQA1 acts on [catalysis] GRAP2, LAT, LCP2, PLCG1, PRKCQ.
HLA-DQA1 acts on and is acted on by [catalysis, same complex, shared input] CD247, CD3D, CD3E, CD3G, CD4, HLA-DPB1, HLA-DQB1, HLA-DQB2, HLA-DRB1, HLA-DRB3, HLA-DRB4, HLA-DRB5, LCK, TRAC, TRAV19, TRAV29DV5, TRAV8-4, TRBC1, TRBV12-3, TRBV7-9.
HLA-DQA1 acts on and is acted on by [catalysis, shared input] HLA-DPA1, HLA-DQA2, HLA-DRA.
HLA-DQA1 is acted on by [catalysis, same complex, shared input] DNM2.
HLA-DQA1 is acted on by [catalysis] CD274, CSK, CTSD, CTSF, CTSL, CTSS, CTSV, LGMN, PAG1, PDCD1, PDCD1LG2, PTPN11, PTPN22, PTPN6.
HLA-DQA1 is functionally linked, without direction, to [catalysis, inhibition] PTPRC, PTPRJ.
HLA-DQA1 is functionally linked, without direction, to [same complex, shared input] AP1B1, AP1G1, AP1M1, AP1M2, AP1S1, AP1S2, AP1S3, AP2A1, AP2A2, AP2B1, AP2M1, AP2S1, ARF1, CANX, CD74, CLTA, CLTC, HLA-DMA, HLA-DMB, HLA-DOA, HLA-DOB, LAG3, SAR1B, SEC13, SEC23A, SEC24A, SEC24B, SEC24C, SEC24D, SEC31A, SH3GL2.
HLA-DQA1 is functionally linked, without direction, to [shared input] ACTR10, ACTR1A, ACTR1B, CAPZA1, CAPZA2, CAPZA3, CAPZB, CENPE, DCTN1, DCTN2, DCTN3, DCTN4, DCTN5, DCTN6, DYNC1H1, DYNC1I1, DYNC1I2, DYNC1LI1, DYNC1LI2, DYNLL1, DYNLL2, KIF11, KIF15, KIF18A, KIF22, KIF23, KIF26A, KIF2A, KIF2B, KIF2C, KIF3A, KIF3B, KIF3C, KIF4A, KIF4B, KIF5A, KIFAP3, KLC1, KLC2, OSBPL1A, RAB7A, RACGAP1, RILP, SPTBN2.
HLA-DQA1 is inhibited by (-) [inhibition] CD101.